MNXR154693: Hydroxyprogesterone Transport, Active

Reaction: (20S)-hydroxypregn-4-en-3-one [side 1] + H(+) [side 1] + Na(+) [side 1] + ADP [side 1] + phosphate [side 1] = (20S)-hydroxypregn-4-en-3-one [side 2] + Na(+) [side 2] + ATP [side 1] + H2O [side 1]
Mass and charge balanced. Transport between compartments.
Compounds:
- (20S)-hydroxypregn-4-en-3-one (MNXM1368190; chebi:28453), C21H32O2, charge 0, SMILES C[C@H](O)[C@H]1CC[C@H]2[C@@H]3CCC4=CC(=O)CC[C@]4(C)[C@H]3CC[C@]12C
- H(+) (MNXM1; mnx:PROTON), H, charge 1, SMILES [H+]
- Na(+) (MNXM27; chebi:29101), Na, charge 1, SMILES [Na+]
- ADP (MNXM40333; chebi:456216), C10H12N5O10P2, charge -3, SMILES NC1=NC=NC2=C1N=CN2[C@@H]1O[C@H](COP(=O)([O-])OP(=O)([O-])[O-])[C@@H](O)[C@H]1O
- phosphate (MNXM9; chebi:43474), HO4P, charge -2, SMILES [H]OP(=O)([O-])[O-]
- ATP (MNXM3; chebi:30616), C10H12N5O13P3, charge -4, SMILES NC1=NC=NC2=C1N=CN2[C@@H]1O[C@H](COP(=O)([O-])OP(=O)([O-])OP(=O)([O-])[O-])[C@@H](O)[C@H]1O
- H2O (WATER; mnx:WATER), H2O, charge 0, SMILES [H]O[H]

The same reaction in each source database:
- BiGG APRGSTRNABCt (Hydroxyprogesterone Transport, Active): ADP C10H12N5O10P2 [cytosol] + H+ [cytosol] + Sodium [cytosol] + Phosphate [cytosol] + 20alpha-Hydroxyprogesterone [cytosol] = ATP C10H12N5O13P3 [cytosol] + H2O H2O [cytosol] + Sodium [extracellular] + 20alpha-Hydroxyprogesterone [extracellular]
- VMH APRGSTRNABCt: Water [cytosol] + ATP [cytosol] + Sodium [extracellular] + (20S)-20-hydroxypregn-4-en-3-one [extracellular] => h [cytosol] + ADP [cytosol] + hydrogenphosphate [cytosol] + Sodium [cytosol] + (20S)-20-hydroxypregn-4-en-3-one [cytosol]
